A KEGG ortholog group

Pathways:
MAPK signaling pathway (map04010)
ErbB signaling pathway (map04012)
MAPK signaling pathway - fly (map04013)
Protein processing in endoplasmic reticulum (map04141)
Apoptosis - fly (map04214)
Axon regeneration (map04361)
Osteoclast differentiation (map04380)
Tight junction (map04530)
Toll-like receptor signaling pathway (map04620)
Toll and Imd signaling pathway (map04624)
T cell receptor signaling pathway (map04660)
Fc epsilon RI signaling pathway (map04664)
TNF signaling pathway (map04668)
Neurotrophin signaling pathway (map04722)
GnRH signaling pathway (map04912)
Relaxin signaling pathway (map04926)
Alcoholic liver disease (map04936)
Alzheimer disease (map05010)
Huntington disease (map05016)
Pathways of neurodegeneration - multiple diseases (map05022)
Salmonella infection (map05132)
Yersinia infection (map05135)
Hepatitis B (map05161)
Kaposi sarcoma-associated herpesvirus infection (map05167)
Epstein-Barr virus infection (map05169)
Human immunodeficiency virus 1 infection (map05170)
Chemical carcinogenesis - reactive oxygen species (map05208)
Lipid and atherosclerosis (map05417)
Fluid shear stress and atherosclerosis (map05418)

Functional classification:
KEGG Orthology (KO) > Brite Hierarchies > Protein families: metabolism > Protein kinases
Enzymes > 2. Transferases > 2.7  Transferring phosphorus-containing groups > 2.7.12  Dual-specificity kinases (those acting on Ser/Thr and Tyr residues) > 2.7.12.2  mitogen-activated protein kinase kinase
Protein kinases > Serine/threonine kinases: STE group > STE7 family

This ortholog is mitogen-activated protein kinase kinase 7.
KEGG ortholog K04431
Symbol: MAP2K7, MKK7
EC: 2.7.12.2

Genes in model organisms:
Homo sapiens (human): MAP2K7
Mus musculus (house mouse): Map2k7
Drosophila melanogaster (fruit fly): hep
Caenorhabditis elegans (nematode): mek-1
Rattus norvegicus (rat): Map2k7
Danio rerio (zebrafish): map2k7

Cross-references:
GO: 0004708

References:
Wu Z et al. Molecular cloning and characterization of human JNKK2, a novel Jun NH2-terminal kinase-specific kinase. Mol Cell Biol 17:7407-16 (1997) PMID:9372971
